Reaction: NADP(+) (MNXM5) + a long-chain fatty aldehyde (MNXM726973) + CoA (MNXM727276) = a long-chain fatty acyl-CoA (MNXM734221) + NADPH (MNXM738702)
Not balanced or not checked.
Compounds:
- NADP(+) (MNXM5; chebi:58349), C21H25N7O17P3, charge -3, SMILES NC(=O)C1=CC=C[N+]([C@@H]2O[C@H](COP(=O)([O-])OP(=O)([O-])OC[C@H]3O[C@@H](N4C=NC5=C4N=CN=C5N)[C@H](OP(=O)([O-])[O-])[C@@H]3O)[C@@H](O)[C@H]2O)=C1
- a long-chain fatty aldehyde (MNXM726973; metacycM:Long-Chain-Aldehydes), C13H25O*, charge 0, SMILES [*]CCCCCCCCCCCCC=O
- CoA (MNXM727276; chebi:57287), C21H32N7O16P3S, charge -4, SMILES CC(C)(COP(=O)([O-])OP(=O)([O-])OC[C@H]1O[C@@H](N2C=NC3=C2N=CN=C3N)[C@H](O)[C@@H]1OP(=O)([O-])[O-])[C@@H](O)C(=O)NCCC(=O)NCCS
- a long-chain fatty acyl-CoA (MNXM734221; metacycM:Long-Chain-Acyl-CoAs), C34H55N7O17P3S*, charge -4, SMILES [*]CCCCCCCCCCCCC(=O)SCCNC(=O)CCNC(=O)[C@H](O)C(C)(C)COP(=O)([O-])OP(=O)([O-])OC[C@H]1O[C@@H](N2C=NC3=C2N=CN=C3N)[C@H](O)[C@@H]1OP(=O)([O-])[O-]
- NADPH (MNXM738702; chebi:57783), C21H26N7O17P3, charge -4, SMILES NC(=O)C1=CN([C@@H]2O[C@H](COP(=O)([O-])OP(=O)([O-])OC[C@H]3O[C@@H](N4C=NC5=C4N=CN=C5N)[C@H](OP(=O)([O-])[O-])[C@@H]3O)[C@@H](O)[C@H]2O)C=CC1

The same reaction in each source database:
- MetaCyc: a long-chain fatty aldehyde + coenzyme A + NADP+ <= a long-chain fatty acyl-CoA + NADPH + H+
- ModelSEED: NADP + CoA + Long-Chain-Aldehydes = NADPH + H+ + Long-Chain-Acyl-CoAs

Names: long-chain-fatty-acyl-CoA reductase
EC numbers: 1.2.1.50 (long-chain-fatty-acyl-CoA reductase)
Source identifiers: MetaCyc LONG-CHAIN-FATTY-ACYL-COA-REDUCTASE-RXN, ModelSEED rxn42704
MetaNetX MNXR116031
